Organism: Nocardiaceae
Source: RegPrecise 3
Regulator type: Transcription factor
Genomes: Rhodococcus sp. RHA1 (5 genes); Rhodococcus erythropolis PR4 (7 genes); Nocardia farcinica IFM 10152 (7 genes); Rhodococcus opacus B4 (5 genes)
Most common sites: AATGGTCTATACCAAT, ACTGGTCTAGACCAAA, TTTGGTCTAGACCAGT, ATTGGTATAGACCATT, TTCGGTCTATACCAAT, ATTGGTCTAGACCAAA

Regulated gene orthologs, most conserved first:
- phnF (Transcriptional regulator for phosphonate utilization, GntR family): 4 of 4 genomes (RHA1_ro06603, RER_25650, nfa35320, ROP_66370)
- phnS (Probable 2-aminoethylphosphonate ABC transporter, periplasmic protein): 3 of 4 genomes (RHA1_ro06602, RER_25620, ROP_66360)
- phnT (Probable 2-aminoethylphosphonate ABC transporter, ATP-binding proteinin): 3 of 4 genomes (RHA1_ro06601, RER_25610, ROP_66350)
- phnU (Probable 2-aminoethylphosphonate ABC transporter, permease protein 1): 3 of 4 genomes (RHA1_ro06600, RER_25600, ROP_66340)
- phnV (Probable 2-aminoethylphosphonate ABC transporter, permease protein 2): 3 of 4 genomes (RHA1_ro06599, RER_25590, ROP_66330)
- COG0665 (Putative FAD dependent oxidoreductase): 2 of 4 genomes (RER_25640, nfa35260)
- phnX (Phosphonoacetaldehyde hydrolase (EC 3.11.1.1)): 2 of 4 genomes (RER_25630, nfa35310)
- phnD (Phosphonate ABC transporter phosphate-binding periplasmic component (TC 3.A.1.9.1)): 1 of 4 genomes (nfa35300)
- phnC (Phosphonate ABC transporter ATP-binding protein): 1 of 4 genomes (nfa35290)
- phnE (Phosphonate ABC transporter permease protein phnE (TC 3.A.1.9.1)): 1 of 4 genomes (nfa35280)
- COG1063 (Phosphonate catabolism associated alcohol dehydrogenase): 1 of 4 genomes (nfa35270)

Regulog: PhnF - Nocardiaceae
Biological process: Phosphonate utilization; 2-aminoethylphosphonate utilization
Regulator family: GntR/Others
